NR4A1
Type: protein
Organism: Homo sapiens
Identifier: P22736
Protein name: Nuclear receptor subfamily 4immunitygroup A member 1

Targets:
1. NR4A1 increases the expression of HSD3B2 by transcriptional regulation (indirect). PMID 15666793
2. NR4A1 represses the expression of NR3C1 by transcriptional regulation (indirect). PMID 15591535